A lipid-related gene of Homo sapiens (LIPID MAPS Proteome Database).

EC Number: 2.7.1.107
Summary: The protein encoded by this gene belongs to the eukaryotic diacylglycerol kinase family. It may attenuate protein kinase C activity by regulating diacylglycerol levels in intracellular signaling cascade and signal transduction. Alternative splicing occurs at this locus and multiple transcript variants encoding distinct isoforms have been identified. [provided by RefSeq, Nov 2010]
Catalytic Activity: ATP + 1,2-diacyl-sn-glycerol = ADP + 1,2- diacyl-sn-glycerol 3-phosphate.
Function: Displays a strong preference for 1,2-diacylglycerols over 1,3-diacylglycerols, but lacks substrate specificity among molecular species of long chain diacylglycerols. Isoform 2 but not isoform 1 regulates RASGRP1 activity.
Ptm: Phosphorylation of the MARCKS homology domain by PKC reduces nuclear accumulation of DGK-zeta.
Similarity: Belongs to the eukaryotic diacylglycerol kinase family.
Similarity: Contains 1 DAGKc domain. {ECO
Similarity: Contains 2 ANK repeats. {ECO
Similarity: Contains 2 phorbol-ester/DAG-type zinc fingers.
Subcellular Location: Cytoplasm. Nucleus. Cell membrane.
Subunit: Interacts with the PDZ domain of the syntrophin SNTG1 and that of SNX27. Isoform 2 forms a signaling complex with RASGRP1 and HRAS. {ECO
Tissue Specificity: Highest levels in brain, and substantial levels in skeletal muscle, heart, and pancreas. Isoform 1 is predominantly expressed in muscle.
KEGG pathways: Glycerolipid metabolism; Glycerophospholipid metabolism; Metabolic pathways
GO function: ATP binding (TAS); diacylglycerol kinase activity (IDA); enzyme inhibitor activity (IEA); lipid kinase activity (IDA); metal ion binding (IEA); NAD+ kinase activity (IEA); protein C-terminus binding (IDA)
GO process: blood coagulation (TAS); cell migration (NAS); intracellular signal transduction (IEA); lipid phosphorylation (IDA); mitotic G1 DNA damage checkpoint (IGI); negative regulation of mitotic cell cycle (IGI); negative regulation of Ras protein signal transduction (IEA); phosphorylation (IDA); platelet activation (TAS); protein kinase C-activating G-protein coupled receptor signaling pathway (IEA)
GO component: cytoplasm (IEA); lamellipodium (IDA); nucleus (IDA); plasma membrane (TAS)
Domains: ATP-NAD kinase-like domain; Ankyrin repeat; Ankyrin repeat-containing domain; Diacylglycerol kinase, accessory domain; Diacylglycerol kinase, catalytic domain; Protein kinase C-like, phorbol ester/diacylglycerol-binding domain

The entry described above is DGKZ, diacylglycerol kinase, zeta (Homo sapiens).